Pathway figure: Transcriptomic Response to Nitric Oxide Treatment in Larix olgensis Henry
Paper: Transcriptomic Response to Nitric Oxide Treatment in Larix olgensis Henry. Xiaoqing Hu, et al. Int J Mol Sci. 2015 Dec;16(12):28582-28597. PMC4691064, F5a
Text mining of the figure suggests these Homo sapiens genes: ADM, YME1L1, NLRP6, FBLIM1, GOPC, CA1, DECR1, FRK, SERPINA4, CDIPT, F9, AK3, IGKV6D-21, RPS4X, TUT4, ADAMTS2, RPS5, TAFAZZIN, WWTR1

Caption: Plant-pathogen interactions and phenylpropanoid biosynthesis pathways induced by sodium nitroprusside treatment (SNP, NO donor). Black borders: Pathway; Red represents up-regulated genes; Green represents up-regulated genes. (A) Plant-pathogen interaction; (B) Phenylpropanoid biosynthesis.
